NAD metabolism in Acinetobacter baumannii AB0057
Subsystem of Curated model of A. baumannii AB0057 (BioModels MODEL2406250011), a genome-scale metabolic model of Acinetobacter baumannii AB0057. It holds 22 reactions and 19 genes.

reaction | equation | compartment | EC | gene rule | PMID
L-aspartate oxidase | L-aspartate(1-) + Water + O2 => Hydrogen peroxide + Ammonium + Oxaloacetate | cytoplasm | 1.4.3.16, 1.4.3.2 | g.1744.peg.2406 | -
L-aspartate oxidase | L-aspartate(1-) + Fumarate => proton + Iminoaspartate + Succinate | cytoplasm | 1.4.3.16, 1.5.99.- | - | -
Quinolinate synthase | Dihydroxyacetone phosphate + Iminoaspartate => 2 Water + hydrogenphosphate + quinolinate(2-) | cytoplasm | 4.1.99.-, 2.5.1.72 | 480119.5.peg.744 | -
Nicotinate-nucleotide diphosphorylase (carboxylating) | 2 proton + 5-Phospho-alpha-D-ribose 1-diphosphate + quinolinate(2-) => carbon dioxide + Nicotinate D-ribonucleotide + Diphosphate | cytoplasm | 2.4.2.19 | 480119.5.peg.92 | -
Nicotinate-nucleotide dimethylbenzimidazole phosphoribosyltransferase | 5,6-Dimethylbenzimidazole + Nicotinate D-ribonucleotide => N1-(5-Phospho-alpha-D-ribosyl)-5,6-dimethylbenzimidazole + proton + Nicotinate | cytoplasm | 2.4.2.21 | g.1744.peg.8 | -
NAPRTase (rev) | proton + Nicotinate + 5-Phospho-alpha-D-ribose 1-diphosphate => Nicotinate D-ribonucleotide + Diphosphate | cytoplasm | 2.4.2.11 | g.1744.peg.2370 | -
5'-nucleotidase | Water + Nicotinate D-ribonucleotide => Nicotinate D-ribonucleoside + hydrogenphosphate | cytoplasm | 3.1.3.-, 3.1.3.5 | g.1744.peg.1099 | -
Nucleotide phosphatase | proton + Nicotinate + alpha-D-Ribose 1-phosphate <=> Nicotinate D-ribonucleoside + hydrogenphosphate | cytoplasm | 2.4.2.1 | g.1744.peg.3545 | -
L-aspartate oxidase | L-aspartate(1-) + O2 => Hydrogen peroxide + proton + Iminoaspartate | cytoplasm | 1.4.3.16 | g.1744.peg.2406 | -
L-aspartate oxidase | L-aspartate(1-) + FMN => Reduced FMN + proton + Iminoaspartate | cytoplasm | 1.4.3.16 | 480119.5.peg.2863 | -
NAD kinase | ATP + Nicotinamide adenine dinucleotide => ADP + proton + Nicotinamide adenine dinucleotide phosphate | cytoplasm | 2.7.1.23 | g.1744.peg.1034 | -
NAD kinase  dATP | dTTP + Nicotinamide adenine dinucleotide => dTDP + proton + Nicotinamide adenine dinucleotide phosphate | cytoplasm | 2.7.1.23 | g.1744.peg.1034 | -
NAD nucleosidase | Water + Nicotinamide adenine dinucleotide => ADPribose + proton + Nicotinamide | cytoplasm | 3.2.2.5, 3.2.2.6, 3.5.1.- | - | -
NMN synthetase | proton + Nicotinamide + 5-Phospho-alpha-D-ribose 1-diphosphate => NMN + Diphosphate | cytoplasm | 2.4.2.12 | g.1744.peg.1967 | -
Nicotinamide-nucleotide adenylyltransferase | ATP + proton + NMN => Nicotinamide adenine dinucleotide + Diphosphate | cytoplasm | 2.7.7.1, 2.7.7.18 | g.1744.peg.2999 | -
NMN phosphatase | ADP + proton + NMN => ATP + N-Ribosylnicotinamide | cytoplasm | 3.1.3.2 | g.1744.peg.3412 | -
Purine nucleoside phosphorylase | hydrogenphosphate + N-Ribosylnicotinamide <=> proton + Nicotinamide + alpha-D-Ribose 1-phosphate | cytoplasm | 2.4.2.-, 2.4.2.1 | g.1744.peg.3545 | -
Nicotinamidase | Water + Nicotinamide => Nicotinate + Ammonium | cytoplasm | 3.5.1.19 | g.1744.peg.3359 | -
NAD synthase (nh3) | ATP + Deamino-NAD+ + Ammonium => AMP + proton + Nicotinamide adenine dinucleotide + Diphosphate | cytoplasm | 6.3.1.5, 6.3.5.1 | 480119.5.peg.884 | -
Nicotinate-mononucleotide adenylyltransferase | ATP + Deamino-NAD+ + L-glutamine + Water => AMP + L-glutamate(1-) + proton + Nicotinamide adenine dinucleotide + Diphosphate | cytoplasm | 6.3.5.1 | g.1744.peg.3204 | -
NAD(P) transhydrogenase (B-specific) | Nicotinamide adenine dinucleotide + Nicotinamide adenine dinucleotide phosphate - reduced <=> Nicotinamide adenine dinucleotide - reduced + Nicotinamide adenine dinucleotide phosphate | cytoplasm | 1.6.1.1 | g.1744.peg.1154 or g.1744.peg.3335 or g.1744.peg.3476 or g.1744.peg.3109 | -
NAD(P) transhydrogenase | 2 proton [extracellular] + Nicotinamide adenine dinucleotide - reduced [cytoplasm] + Nicotinamide adenine dinucleotide phosphate [cytoplasm] => 2 proton [cytoplasm] + Nicotinamide adenine dinucleotide [cytoplasm] + Nicotinamide adenine dinucleotide phosphate - reduced [cytoplasm] | several | 1.6.1.1 | (g.1744.peg.3109 and (g.1744.peg.3476 or g.1744.peg.3335)) or g.1744.peg.1154 | -

Genes: g.1744.peg.2406, 480119.5.peg.2863, g.1744.peg.1034, 480119.5.peg.884, g.1744.peg.3204, g.1744.peg.2370, g.1744.peg.2999, g.1744.peg.3412, g.1744.peg.1967, g.1744.peg.3359, g.1744.peg.8, 480119.5.peg.92, g.1744.peg.3545, g.1744.peg.1099, 480119.5.peg.744, g.1744.peg.1154, g.1744.peg.3335, g.1744.peg.3476, g.1744.peg.3109